Regulated entity: SCD
Type: protein
Organism: Homo sapiens
Identifier: O00767
Protein name: Stearoyl-CoA desaturase

Curated causal relations that act on it:
MK-8245 (chemical) down-regulates SCD by chemical inhibition.
  Evidence (Other; Homo sapiens; Selleck)

PRKAA1 (5'-AMP-activated protein kinase catalytic subunit alpha-1) represses the expression of SCD by transcriptional regulation (indirect).
  Evidence (PMID 21478464; Homo sapiens): Tr4 transactivation is inhibited via phosphorylation by metformin-induced amp-activated protein kinase (ampk) at the amino acid serine 351, which results in the suppression of scd1 gene expression.